Organism: Brucella canis (strain ATCC 23365 / NCTC 10854 / RM-666)

Member: Cobyric acid synthase, gene cobQ (BCAN_A1335), UniProt A9M5X3
  Function: Catalyzes amidations at positions B, D, E, and G on adenosylcobyrinic A,C-diamide. NH(2) groups are provided by glutamine, and one molecule of ATP is hydrogenolyzed for each amidation.
  Evidence for the pathway: by sequence model

Sub-pathway: cob(II)yrinate a,c-diamide from sirohydrochlorin (anaerobic route)
Step 6 of 10: Cobalt-precorrin-5B C(1)-methyltransferase, gene cbiD (BCAN_A1321), UniProt A9M5W0, EC 2.1.1.195
  Co-precorrin-5B + S-adenosyl-L-methionine = Co-precorrin-6A + S-adenosyl-L-homocysteine [RHEA:26285]
  Function: Catalyzes the methylation of C-1 in cobalt-precorrin-5B to form cobalt-precorrin-6A.
  Evidence for the pathway: by sequence model

Sub-pathway: adenosylcobalamin from cob(II)yrinate a,c-diamide
Step 7 of 7: Adenosylcobinamide-GDP ribazoletransferase, gene cobS (BCAN_A0880), UniProt A9MAN9, EC 2.7.8.26
  alpha-ribazole + adenosylcob(III)inamide-GDP = adenosylcob(III)alamin + GMP + H(+) [RHEA:16049]
  alpha-ribazole 5'-phosphate + adenosylcob(III)inamide-GDP = adenosylcob(III)alamin 5'-phosphate + GMP + H(+) [RHEA:23560]
  Cofactors: Mg(2+)
  Location: Cell inner membrane; Multi-pass membrane protein
  Function: Joins adenosylcobinamide-GDP and alpha-ribazole to generate adenosylcobalamin (Ado-cobalamin). Also synthesizes adenosylcobalamin 5'-phosphate from adenosylcobinamide-GDP and alpha-ribazole 5'-phosphate.
  Evidence for the pathway: by sequence model

Pathway: adenosylcobalamin biosynthesis (cofactor biosynthesis) in Brucella canis (strain ATCC 23365 / NCTC 10854 / RM-666).
